Relations of Homo sapiens SETDB2 in Comparative Toxicogenomics Database, through Pathway Commons
Gene-to-gene relations here were derived automatically, often by joining two papers through a shared chemical. They need not mean that one gene acts on the other.

SETDB2 has its expression controlled by NOG [PMID 27188386].
SETDB2 is affected by 5-aza-2'-deoxycytidine [PMID 23300844]; CGP 52608 [PMID 28238834]; FR900359 [PMID 37730182]; Lactic Acid [PMID 30851411]; N(alpha)-methyl-L-tryptophan [PMID 31054353]; Resveratrol [PMID 23557933]; all-trans-retinoic acid [PMID 23724009]; berberine [PMID 27311644]; bisphenol A [PMID 27685785, 30816183]; cisplatin [PMID 23300844]; copper(II) sulfate [PMID 19549813]; dorsomorphin [PMID 27188386]; doxorubicin [PMID 29803840]; ethanol [PMID 35149083]; ethyl methanesulfonate [PMID 23649840]; formaldehyde [PMID 23649840]; methyl methanesulfonate [PMID 23649840]; methylmercury chloride [PMID 28001369]; niclosamide [PMID 36318118]; nitric oxide [PMID 23546878]; ozone [PMID 35430440]; potassium chromate [PMID 22714537]; quercetin [PMID 21632981]; temozolomide [PMID 31758290]; vorinostat [PMID 27188386].
SETDB2 is in a complex with RORA.